Monoalkylglycerophosphoglycerol

SwissLipids class SLM:000508807.
Abbreviation: LPG(O-)
Synonyms: O-Lysophosphatidylglycerol
Parent class: Glycerophosphoglycerols
Formula: C6H13O8PR
SMILES: *OCC(COP(OCC(CO)O)(=O)[O-])O
ChEBI: CHEBI:132536
Subclasses: 1-O-alkyl-glycero-3-phosphoglycerol; 1-O-(alk-1-enyl)-glycero-3-phosphoglycerol
Lipid structures in the class: 56